Pentose phosphate pathway in Buchnera aphidicola subsp. Baizongia pistaciae (strain Bp)

Class: Carbohydrate degradation

Member: Transketolase, gene tkt (bbp_088), UniProt Q89AY2, EC 2.2.1.1
  D-sedoheptulose 7-phosphate + D-glyceraldehyde 3-phosphate = aldehydo-D-ribose 5-phosphate + D-xylulose 5-phosphate [RHEA:10508]
  Cofactors: Mg(2+), Ca(2+), Mn(2+), Co(2+), thiamine diphosphate
  Function: Catalyzes the transfer of a two-carbon ketol group from a ketose donor to an aldose acceptor, via a covalent intermediate with the cofactor thiamine pyrophosphate (By similarity). Thus, catalyzes the reversible transfer of a two-carbon ketol group from sedoheptulose-7-phosphate to glyceraldehyde-3-phosphate, producing xylulose-5-phosphate and ribose-5-phosphate (By similarity).
  Evidence for the pathway: curator inference

Sub-pathway: D-ribose 5-phosphate from D-ribulose 5-phosphate (non-oxidative stage)
Step 1 of 1: Ribose-5-phosphate isomerase A, gene rpiA (bbp_371), UniProt Q89AD5, EC 5.3.1.6
  aldehydo-D-ribose 5-phosphate = D-ribulose 5-phosphate [RHEA:14657]
  Evidence for the pathway: by sequence model

Sub-pathway: D-glyceraldehyde 3-phosphate and beta-D-fructose 6-phosphate from D-ribose 5-phosphate and D-xylulose 5-phosphate (non-oxidative stage)
Step 2 of 3: Transaldolase, gene tal (bbp_087), UniProt Q89AY3, EC 2.2.1.2
  D-sedoheptulose 7-phosphate + D-glyceraldehyde 3-phosphate = D-erythrose 4-phosphate + beta-D-fructose 6-phosphate [RHEA:17053]
  Location: Cytoplasm
  Evidence for the pathway: by sequence model

Sub-pathway: D-ribulose 5-phosphate from D-glucose 6-phosphate (oxidative stage)
Step 1 of 3: Glucose-6-phosphate 1-dehydrogenase, gene zwf (bbp_298), UniProt Q89AI7, EC 1.1.1.49
  D-glucose 6-phosphate + NADP(+) = 6-phospho-D-glucono-1,5-lactone + NADPH + H(+) [RHEA:15841]
  Function: Catalyzes the oxidation of glucose 6-phosphate to 6-phosphogluconolactone.
  Evidence for the pathway: by sequence model
Step 2 of 3: 6-phosphogluconolactonase, gene pgl (bbp_274), UniProt Q89AK3, EC 3.1.1.31
  6-phospho-D-glucono-1,5-lactone + H2O = 6-phospho-D-gluconate + H(+) [RHEA:12556]
  Function: Catalyzes the hydrolysis of 6-phosphogluconolactone to 6-phosphogluconate.
  Evidence for the pathway: by sequence model
Step 3 of 3: 6-phosphogluconate dehydrogenase, decarboxylating, gene gnd (bbp_101), UniProt Q89AX5, EC 1.1.1.44
  6-phospho-D-gluconate + NADP(+) = D-ribulose 5-phosphate + CO2 + NADPH [RHEA:10116]
  Evidence for the pathway: by similarity
